Terpenoid biosynthesis in Lavandula angustifolia (Lavender)

Class: Secondary metabolite biosynthesis

Member: Tau-cadinol synthase, gene CADS, UniProt U3LW50, EC 4.2.3.173, 4.2.3.92
  (2E,6E)-farnesyl diphosphate + H2O => tau-cadinol + diphosphate [RHEA:54052] PMID:24078339
  (2E,6E)-farnesyl diphosphate => (+)-gamma-cadinene + diphosphate [RHEA:31827] PMID:24078339
  Cofactors: Mg(2+)
  Function: Sesquiterpene synthase that catalyzes the formation of sesquiterpenes and sesquiterpenoid alcohols (PubMed:24078339). Converts farnesyl diphosphate (FPP) to tau-cadinol (PubMed:24078339). Converts FPP to gamma-cadinene (PubMed:24078339). Tau-cadinol is the major product (PubMed:24078339).
  Evidence for the pathway: curator inference
Member: Beta-caryophyllene synthase, gene CARS, UniProt U3LVZ7, EC 4.2.3.57
  (2E,6E)-farnesyl diphosphate => (-)-(E)-beta-caryophyllene + diphosphate [RHEA:28294] PMID:24078339
  Cofactors: Mg(2+)
  Evidence for the pathway: curator inference
Member: Germacrene D synthase, gene GERDS, UniProt U3LVL5, EC 4.2.3.75, 4.2.3.100
  (2E,6E)-farnesyl diphosphate => (-)-germacrene D + diphosphate [RHEA:12016] PMID:24078339
  (2E,6E)-farnesyl diphosphate => bicyclogermacrene + diphosphate [RHEA:31999] PMID:24078339
  Cofactors: Mg(2+)
  Evidence for the pathway: curator inference
